MNXR163576: 9beta-pimara7,15-diene,[reduced NADPH---hemoprotein reductase]:oxygen oxidoreductase (9beta-pimara-7,15-diene-3beta-ol forming)

Reaction: 9beta-pimara-7,15-diene + [Reduced NADPH---hemoprotein reductase] + O2 = [Oxidized NADPH---hemoprotein reductase] + 9beta-pimara-7,15-diene-3beta-ol + H2O
Not balanced or not checked.
EC numbers: 1.14.14.68 (syn-pimaradiene 3-monooxygenase)

The same reaction in each source database:
- KEGG R11980 (9beta-pimara7,15-diene,[reduced NADPH---hemoprotein reductase]:oxygen oxidoreductase (9beta-pimara-7,15-diene-3beta-ol forming)): 9beta-Pimara-7,15-diene + [Reduced NADPH---hemoprotein reductase] + Oxygen <=> 9beta-Pimara-7,15-diene-3beta-ol + [Oxidized NADPH---hemoprotein reductase] + H2O
